SynGO synapse annotation of Axin1
GO-CAM causal activity model. Organism: Rattus norvegicus.
Rationale: Fig.2: "Localization of Axin in neurons. (ai)Immunofluorescence of endogenous Axinand synaps in in rat hippocampal neurons" - "A total of 38.4 ± 2.5% of Axin clusters wereoverlapped with S-SCAM clusters and 45 ± 3.3% ofS-SCAM clusters were overlapped with Axin clusters(Fig. 2aii). In the subcellular fractionation of rat brain, Axinwas detected in various fractions including synaptic plasmamembrane and post-synaptic density fractions (Fig. 2b).b-Catenin and GSK3b were also detected in the post-synapticdensity fractions, although both proteins were partially solublein 0.5% (w/v) Triton X-100". Experimental description: - "Localization of Axin in neurons. (ai)Immunofluorescence of endogenous Axinand synaps in in rat hippocampal neurons"

Annotated activities:
1. activity of Axin1 [cell-based assay, confocal microscopy, immunodetection assay: PMID 15228590]
   occurs in: synapse (part of hippocampal formation) [PMID 15228590]

Gene products: Axin1